Utp3 (MGI:MGI:1919230)
GO-CAM causal activity model. Organism: Mus musculus.

Other statements:
- Utp3 (located in nucleus) [PMID 11404095]